probable outer membrane protein precursor (PA1288); also called ompP1; fadL

Organism: Pseudomonas aeruginosa PAO1
Location: Outer Membrane